Enzyme class EC 1.1.3.-: Oxidoreductases > Acting on the CH-OH group of donors > With oxygen as acceptor

Members:

- EC 1.1.3.1: Transferred entry: 1.1.3.15 ((S)-2-hydroxy-acid oxidase)
- EC 1.1.3.2: Transferred entry: 1.13.12.4 (lactate 2-monooxygenase)
- EC 1.1.3.3: Deleted entry
- EC 1.1.3.4: glucose oxidase. beta-D-glucose + O2 = D-glucono-1,5-lactone + H2O2
- EC 1.1.3.5: hexose oxidase. beta-D-glucose + O2 = D-glucono-1,5-lactone + H2O2
- EC 1.1.3.6: cholesterol oxidase. cholesterol + O2 = cholest-5-en-3-one + H2O2
- EC 1.1.3.7: aryl-alcohol oxidase. an aromatic primary alcohol + O2 = an aromatic aldehyde + H2O2
- EC 1.1.3.8: L-gulonolactone oxidase. L-gulono-1,4-lactone + O2 = L-ascorbate + H2O2 + H(+)
- EC 1.1.3.9: galactose oxidase. D-galactose + O2 = D-galacto-hexodialdose + H2O2
- EC 1.1.3.10: pyranose oxidase. D-glucose + O2 = 2-dehydro-D-glucose + H2O2
- EC 1.1.3.11: L-sorbose oxidase. keto-L-sorbose + O2 = 5-dehydro-D-fructose + H2O2
- EC 1.1.3.12: pyridoxine 4-oxidase. pyridoxine + O2 = pyridoxal + H2O2
- EC 1.1.3.13: alcohol oxidase. a primary alcohol + O2 = an aldehyde + H2O2
- EC 1.1.3.14: catechol oxidase (dimerizing). 4 catechol + 3 O2 = 2 dibenzo[1,4]dioxin-2,3-dione + 6 H2O
- EC 1.1.3.15: (S)-2-hydroxy-acid oxidase. a (2S)-2-hydroxycarboxylate + O2 = a 2-oxocarboxylate + H2O2
- EC 1.1.3.16: ecdysone oxidase. ecdysone + O2 = 3-dehydroecdysone + H2O2
- EC 1.1.3.17: choline oxidase. choline + 2 O2 + H2O = glycine betaine + 2 H2O2 + H(+)
- EC 1.1.3.18: secondary-alcohol oxidase. a secondary alcohol + O2 = a ketone + H2O2
- EC 1.1.3.19: 4-hydroxymandelate oxidase (decarboxylating). (S)-4-hydroxymandelate + O2 + H(+) = 4-hydroxybenzaldehyde + H2O2 + CO2
- EC 1.1.3.20: long-chain-alcohol oxidase. a long-chain primary fatty alcohol + O2 = a long-chain fatty aldehyde + H2O2
- EC 1.1.3.21: glycerol-3-phosphate oxidase. sn-glycerol 3-phosphate + O2 = dihydroxyacetone phosphate + H2O2
- EC 1.1.3.22: Transferred entry: 1.17.3.2 (xanthine oxidase)
- EC 1.1.3.23: thiamine oxidase. thiamine + 2 O2 + H2O = thiamine acetate + 2 H2O2 + H(+)
- EC 1.1.3.24: Transferred entry: 1.3.3.12 (L-galactonolactone oxidase)
- EC 1.1.3.25: Transferred entry: 1.1.99.18 (cellobiose dehydrogenase (acceptor))
- EC 1.1.3.26: Transferred entry: 1.21.3.2 (columbamine oxidase)
- EC 1.1.3.27: hydroxyphytanate oxidase. (2S)-2-hydroxyphytanate + O2 = 2-oxophytanate + H2O2
- EC 1.1.3.28: nucleoside oxidase. inosine + O2 = 9-riburonosylhypoxanthine + H2O + H(+)
- EC 1.1.3.29: N-acylhexosamine oxidase. (1) N-acetyl-D-glucosamine + O2 + H2O = N-acetyl-D-glucosaminate + H2O2 + H(+). (2) N-acetyl-D-galactosamine + O2 + H2O = N-acetyl-D-galactosaminate + H2O2 + H(+)
- EC 1.1.3.30: polyvinyl-alcohol oxidase. a polyvinyl alcohol + n O2 = an oxidized polyvinyl alcohol + n H2O2
- EC 1.1.3.31: Deleted entry
- EC 1.1.3.32: Transferred entry: 1.14.19.64 ((S)-stylopine synthase)
- EC 1.1.3.33: Transferred entry: 1.14.19.65 ((S)-cheilanthifoline synthase)
- EC 1.1.3.34: Transferred entry: 1.14.19.66 (berbamunine synthase)
- EC 1.1.3.35: Transferred entry: 1.14.19.67 (salutaridine synthase)
- EC 1.1.3.36: Transferred entry: 1.14.19.68 ((S)-canadine synthase)
- EC 1.1.3.37: D-arabinono-1,4-lactone oxidase. D-arabinono-1,4-lactone + O2 = dehydro-D-arabinono-1,4-lactone + H2O2 + H(+)
- EC 1.1.3.38: vanillyl-alcohol oxidase. 4-hydroxy-3-methoxy-benzenemethanol + O2 = vanillin + H2O2
- EC 1.1.3.39: nucleoside oxidase (H2O2-forming). adenosine + 2 O2 + H2O = 9-riburonosyladenine + 2 H2O2 + H(+)
- EC 1.1.3.40: D-mannitol oxidase. D-mannitol + O2 = D-mannose + H2O2
- EC 1.1.3.41: alditol oxidase. an alditol + O2 = an aldose + H2O2
- EC 1.1.3.42: prosolanapyrone-II oxidase. prosolanapyrone II + O2 = prosolanapyrone III + H2O2
- EC 1.1.3.43: paromamine 6'-oxidase. paromamine + O2 = 6'-oxoparomamine + H2O2
- EC 1.1.3.44: 6'''-hydroxyneomycin C oxidase. 6'''-deamino-6'''-hydroxyneomycin C + O2 = 6'''-deamino-6'''-oxoneomycin C + H2O2
- EC 1.1.3.45: aclacinomycin-N oxidase. aclacinomycin N + O2 = aclacinomycin A + H2O2
- EC 1.1.3.46: 4-hydroxymandelate oxidase. (S)-4-hydroxymandelate + O2 = 4-hydroxyphenylglyoxylate + H2O2
- EC 1.1.3.47: 5-(hydroxymethyl)furfural oxidase. 5-hydroxymethylfurfural + 3 O2 + 2 H2O = 2,5-dicarboxyfuran + 3 H2O2 + 2 H(+)
- EC 1.1.3.48: 3-deoxy-alpha-D-manno-octulosonate 8-oxidase. 3-deoxy-alpha-D-manno-oct-2-ulosonate + O2 = 3,8-dideoxy-8-oxo-alpha-D-manno-octulosonate + H2O2
- EC 1.1.3.49: (R)-mandelonitrile oxidase. (R)-mandelonitrile + O2 = benzoyl cyanide + H2O2
- EC 1.1.3.50: C-glycoside oxidase. carminate + O2 = 3'-dehydrocarminate + H2O2
